5-methyl-1,10-phenanthroline
Homo sapiens, Comparative Toxicogenomics Database, MeSH C017518

Interactions in context:
- [copper(II) nitrate binds to 5-methyl-1,10-phenanthroline binds to Quinolones] which results in increased activity of AHR protein (PMID 27180721)
- Resveratrol inhibits the reaction [[copper(II) nitrate binds to 5-methyl-1,10-phenanthroline binds to Quinolones] which results in increased activity of AHR protein] (PMID 27180721)
- [copper(II) nitrate binds to 5-methyl-1,10-phenanthroline binds to Quinolones] which results in increased expression of CYP1A1 mRNA (PMID 27180721)
